Reaction catalysed:
- Release of C-terminal arginine or lysine residues from polypeptides
Cofactors recorded on its proteins: Zn(2+) (8)

Swiss-Prot proteins (8 in 8 organisms):
- Bos taurus (Bovine): CPE (P04836)
- Caenorhabditis elegans: egl-21 (O17754)
- Homo sapiens (Human): CPE (P16870)
- Lophius americanus (American monkfish): cpe (P37892)
- Macaca fascicularis (Crab-eating macaque) (Cynomolgus monkey): CPE (Q4R4M3)
- Mus musculus (Mouse): Cpe (Q00493)
- Pan troglodytes (Chimpanzee): CPE (A5A6K7)
- Rattus norvegicus (Rat): Cpe (P15087)

This is EC 3.4.17.10, carboxypeptidase E.
Other names: carboxypeptidase H; enkephalin convertase
Class: Hydrolases (EC 3.-.-.-) > Acting on peptide bonds (peptidases) (EC 3.4.-.-) > Metallocarboxypeptidases (EC 3.4.17.-)
Comments:
- Activated by Co(2+).
- Inhibited by 1,10-phenanthroline and other chelating agents.
- pH optimum 5.6.
- Located in storage granules of secretory cells, and active in processing of protein hormones and bioactive peptides.
- Distinct from EC 3.4.17.2 and EC 3.4.17.3.
- Belongs to peptidase family M14.
